EC 5.4.99.13: isobutyryl-CoA mutase

Class: Isomerases (EC 5.-.-.-) > Intramolecular transferases (EC 5.4.-.-) > Transferring other groups (EC 5.4.99.-)
Reaction catalysed:
- 2-methylpropanoyl-CoA = butanoyl-CoA
Rhea reactions: 2-methylpropanoyl-CoA = butanoyl-CoA (RHEA:13141)
Cofactors recorded on its proteins: adenosylcob(III)alamin (4), Mg(2+) (4)

Swiss-Prot proteins (4 in 4 organisms):
- Cupriavidus metallidurans (strain ATCC 43123 / DSM 2839 / NBRC 102507 / CH34) (Ralstonia metallidurans): icmF (Q1LRY0)
- Geobacillus kaustophilus (strain HTA426): icmF (Q5KUG0)
- Nocardia farcinica (strain IFM 10152): icmF (Q5Z110)
- Paraburkholderia xenovorans (strain LB400): icmF (Q146L7)
